Candidate Homo sapiens genes, from OCR of the figure and alias matching: SOD2, SOD2-OT1, NFKB1, CD40, ARHGEF7, ASCC1, H3P40, IL6, TXN, MAP2K7, MAP2K1, MAP2K2, EPHB2, MAPK1, MAPK3, SETMAR, RTL1, CRK, MAPK14, AIMP2, GRAP2, AHSA1, POLDIP2, MAPK11, MAPK12, MAPK13

Caption: Schematic overview of the proposed signaling pathway involved in PM10-induced IL-6 expression in HaCaT cells. PM10-induced ROS generation is modulated by 7S MaR1 via the recovery of ROS scavenger genes. 7S MaR1 reduces PM10-induced IL-6 expression via modulating the p38/ERK/NF-κB signaling pathways. 7S MaR1 can resolve inflammation caused by PM10 induced oxidative stress and inflammatory cytokines
Paper: Specialized pro-resolving mediator 7S MaR1 inhibits IL-6 expression via modulating ROS/p38/ERK/NF-κB pathways in PM10-exposed keratinocytes. Jinju Kim, et al. BMB Rep. 2024 Nov 30;57(11). PMC11608853, F5
Pathway figure: The proposed signaling pathway involved in PM10-induced IL-6 expression in HaCaT cells
